Pyruvate fermentation to lactate in Lycodichthys dearborni (Antarctic eelpout) (Rhigophila dearborni)

Class: Fermentation

Sub-pathway: (S)-lactate from pyruvate
Step 1 of 1: L-lactate dehydrogenase A chain, gene ldha, UniProt Q9PW58, EC 1.1.1.27
  (S)-lactate + NAD(+) <=> pyruvate + NADH + H(+) [RHEA:23444]
  Location: Cytoplasm
  Function: Interconverts simultaneously and stereospecifically pyruvate and lactate with concomitant interconversion of NADH and NAD(+).
  Evidence for the pathway: by similarity
